Reaction: L-Methionine + L-alpha-Methyl-gamma-glutamyl-L-alpha-aminobutyrate <-> L-alpha-Aminobutyrate + L-alpha-Methyl-gamma-glutamylmethionine (SABIO-RK)

Ovis aries: gamma-glutamyltransferase (EC 2.3.2.2). Source: Kinetic studies of sheep kidney gamma-glutamyl transpeptidase (PMID 7566).
  L-alpha-Methyl-gamma-glutamyl-L-alpha-aminobutyrate + L-Methionine => L-alpha-Aminobutyrate + L-alpha-Methyl-gamma-glutamylmethionine; tissue kidney; rate law Ping Pong (modified); pH 9, 37 °C; concentration(L-Methionine) 0 to 0.004 M, Km(L-alpha-Methyl-gamma-glutamyl-L-alpha-aminobutyrate) 0.00994 ± 0.00079 M, Km(L-Methionine) 0.00293 ± 0.00023 M, concentration(L-alpha-Methyl-gamma-glutamyl-L-alpha-aminobutyrate) 0.001 to 0.005 M, Vmax 0.0007778 ± 4.167e-05 mol s^-1 g^-1, Kd(L-alpha-Methyl-gamma-glutamyl-L-alpha-aminobutyrate) 0.0018 ± 8e-05 M
  L-alpha-Methyl-gamma-glutamyl-L-alpha-aminobutyrate + L-Methionine => L-alpha-Methyl-gamma-glutamylmethionine + L-alpha-Aminobutyrate; tissue kidney; rate law Ping Pong (modified); pH 9, 37 °C; Km(L-Methionine) 0.00293 ± 0.00023 M, concentration(L-Methionine) 0.0002 to 0.004 M, concentration(L-alpha-Methyl-gamma-glutamylmethionine) 0.001 to 0.005 M, Ki(L-Methionine) 0.000203 ± 1.6e-05 M, Vmax 0.0001319 ± 4.861e-06 mol s^-1 g^-1, Kd(L-alpha-Methyl-gamma-glutamyl-L-alpha-aminobutyrate) 0.0018 ± 8e-05 M